Relations of Homo sapiens MAPK8 in PathBank, through Pathway Commons
Pathway Commons derived these pairs by rule from the database's reactions. Any PMIDs belong to those reactions, and may not test the pair.

MAPK8 catalyses a step that precedes the step catalysed by MTAP; NT5C2; PYGL; TYMP; UPP2.